1,4-naphthoquinone
Oryctolagus cuniculus, Comparative Toxicogenomics Database, MeSH C035342

Interactions in context:
- DHRS11 protein results in increased reduction of 1,4-naphthoquinone (PMID 30926317)
